N(5)-(cytidine 5'-diphosphoramidyl)-L-glutamine hydrolase
Rhea reaction RHEA:57312

Enzyme classification: EC 3.5.1.129, N(5)-(cytidine 5'-diphosphoramidyl)-L-glutamine hydrolase
Equation: N(5)-(cytidine 5'-diphosphoramidyl)-L-glutamine + H2O = cytidine 5'-diphosphoramidate + L-glutamate + H(+)
Left side:
- N(5)-(cytidine 5'-diphosphoramidyl)-L-glutamine [N5-(cytidine 5'-diphosphoramidyl)-L-glutamine(2−)]: CHEBI:141583; formula C14H21N5O13P2, charge -2; SMILES Nc1ccn([C@@H]2O[C@H](COP(=O)([O-])OP(=O)([O-])NC(=O)CC[C@H]([NH3+])C(=O)[O-])[C@@H](O)[C@H]2O)c(=O)n1
- H2O [water]: CHEBI:15377; formula H2O, charge 0; SMILES O
Right side:
- cytidine 5'-diphosphoramidate [cytidine 5'-diphosphoramidate(2−)]: CHEBI:141582; formula C9H14N4O10P2, charge -2; SMILES Nc1ccn([C@@H]2O[C@H](COP(=O)([O-])OP(N)(=O)[O-])[C@@H](O)[C@H]2O)c(=O)n1
- L-glutamate [L-glutamate(1−)]: CHEBI:29985; formula C5H8NO4, charge -1; SMILES [NH3+][C@@H](CCC(=O)[O-])C(=O)[O-]
- H(+) [hydron]: CHEBI:15378; formula H, charge 1; SMILES [H+]
Reaction SMILES (left to right): NC1=NC(=O)N([C@@H]2O[C@H](COP(=O)([O-])OP(=O)([O-])NC(=O)CC[C@H]([NH3+])C(=O)[O-])[C@@H](O)[C@H]2O)C=C1.[H]O[H]>>NC1=NC(=O)N([C@@H]2O[C@H](COP(=O)([O-])OP(N)(=O)[O-])[C@@H](O)[C@H]2O)C=C1.[NH3+][C@@H](CCC(=O)[O-])C(=O)[O-].[H+]
Status: approved, chemically balanced.
Cross-references: MetaCyc RXN-20030; KEGG R12251

Enzymes curated in Swiss-Prot (1 proteins, 1 organisms):
- Campylobacter jejuni subsp. jejuni serotype O:2 (strain ATCC 700819 / NCTC 11168): Cj1417c, Gamma-glutamyl-CDP-amidate hydrolase (Q0P8J7; experimental; PMID:29023101)

Literature: PMID:29023101
